N-(5Z,8Z,11Z,14Z)-eicosatetraenoyl-L-alanine + O2 = N-(12S)-hydroperoxy-(5Z,8Z,10E,14Z)-eicosatetraenoyl-alanine
Rhea reaction RHEA:50172

Left side:
- N-(5Z,8Z,11Z,14Z)-eicosatetraenoyl-L-alanine [N-arachidonoyl-L-alaninate]: CHEBI:132071; formula C23H36NO3, charge -1; SMILES CCCCC/C=C\C/C=C\C/C=C\C/C=C\CCCC(=O)N[C@@H](C)C(=O)[O-]
- O2 [dioxygen]: CHEBI:15379; formula O2, charge 0; SMILES O=O
Right side:
- N-(12S)-hydroperoxy-(5Z,8Z,10E,14Z)-eicosatetraenoyl-alanine [N-[(12S)-hydroperoxy-(5Z,8Z,10E,14Z)-icosatetraenoyl]alaninate]: CHEBI:132074; formula C23H36NO5, charge -1; SMILES CCCCC/C=C\C[C@@H](/C=C/C=C\C/C=C\CCCC(=O)N[C@@H](C)C(=O)[O-])OO
Reaction SMILES (left to right): CCCCC/C=C\C/C=C\C/C=C\C/C=C\CCCC(=O)N[C@@H](C)C(=O)[O-].O=O>>CCCCC/C=C\C[C@@H](/C=C/C=C\C/C=C\CCCC(=O)N[C@@H](C)C(=O)[O-])OO
Status: approved, chemically balanced.

Enzymes curated in Swiss-Prot (10 proteins, 7 organisms):
- Homo sapiens (Human): ALOX15, Polyunsaturated fatty acid lipoxygenase ALOX15 (P16050; physiological direction left-to-right; by similarity); ALOX12, Polyunsaturated fatty acid lipoxygenase ALOX12 (P18054; physiological direction left-to-right; experimental; PMID:17493578)
- Sus scrofa (Pig): ALOX15, Polyunsaturated fatty acid lipoxygenase ALOX15 (P16469; physiological direction left-to-right; experimental; PMID:17493578)
- Bos taurus (Bovine): ALOX15, Polyunsaturated fatty acid lipoxygenase ALOX15 (P27479; physiological direction left-to-right; by similarity)
- Mus musculus (Mouse): Alox15, Polyunsaturated fatty acid lipoxygenase ALOX15 (P39654; physiological direction left-to-right; by similarity); Alox12, Polyunsaturated fatty acid lipoxygenase ALOX12 (P39655; physiological direction left-to-right; by similarity)
- Oryctolagus cuniculus (Rabbit): ALOX15, Polyunsaturated fatty acid lipoxygenase ALOX15 (P12530; physiological direction left-to-right; by similarity)
- Pongo abelii (Sumatran orangutan) (Pongo pygmaeus abelii): ALOX15, Polyunsaturated fatty acid lipoxygenase ALOX15 (Q5RBE8; physiological direction left-to-right; by similarity)
- Rattus norvegicus (Rat): Alox12, Polyunsaturated fatty acid lipoxygenase ALOX12 (F1LQ70; physiological direction left-to-right; by similarity); Alox15, Polyunsaturated fatty acid lipoxygenase ALOX15 (Q02759; physiological direction left-to-right; by similarity)

Literature: PMID:17493578
